Glycerophospholipid metabolism in Leptothrix cholodnii (strain ATCC 51168 / LMG 8142 / SP-6) (Leptothrix discophora (strain SP-6))

Class: Membrane lipid metabolism

Member: Glycerol-3-phosphate dehydrogenase [NAD(P)+], gene gpsA (Lcho_3814), UniProt B1Y6P0, EC 1.1.1.94
  dihydroxyacetone phosphate + NADH + H(+) => sn-glycerol 3-phosphate + NAD(+) [RHEA:11092]
  dihydroxyacetone phosphate + NADPH + H(+) => sn-glycerol 3-phosphate + NADP(+) [RHEA:11096]
  Location: Cytoplasm
  Function: Catalyzes the reduction of the glycolytic intermediate dihydroxyacetone phosphate (DHAP) to sn-glycerol 3-phosphate (G3P), the key precursor for phospholipid synthesis.
  Evidence for the pathway: by sequence model
